Category: microsome membrane
Organism: Homo sapiens
Source: Ramilowski location, location

Members (89):
- AADAC, ACSL1, ACSL3, ACSL4, ACSL6, C8orf17, CYB5A, CYP1A1, CYP1A2, CYP1B1, CYP21A2, CYP26A1, CYP26B1, CYP2A13, CYP2A6, CYP2A7, CYP2B6, CYP2C18, CYP2C19, CYP2C8, CYP2C9, CYP2D6, CYP2E1, CYP2F1, CYP2J2, CYP2R1, CYP2S1, CYP2U1, CYP39A1, CYP3A4, CYP3A43, CYP3A5, CYP3A7, CYP46A1, CYP4A11, CYP4A22, CYP4B1, CYP4F11, CYP4F12, CYP4F2, CYP4F22, CYP4F3, CYP4Z1, CYP51A1, CYP7A1, CYP7B1, CYP8B1, DHRS9, DNAJC1, EPHX1
- FA2H, FBXO2, FMO1, FMO2, FMO3, FMO4, FMO5, HPS6, HSD17B6, LRRC59, MGST2, MGST3, NAT8L, PGRMC1, PNPLA7, POMP, PTGS1, PTGS2, RDH10, RDH16, RYR3, SEC11A, SEC11C, SPCS1, SPCS2, SPCS3, SQLE, SRD5A1, SRD5A2, TAPBPL, TFPI, TM7SF2, UGT2B10, UGT2B11, UGT2B15, UGT2B17, UGT2B28, UGT2B4, UGT2B7